MNXR158102: reaction in the MetaNetX namespace

Reaction: (2E)-dec-2-enoyl-[acp] + H2O = (3R)-3-hydroxydecanoyl-[acp]
Not balanced or not checked.
Compounds:
- (2E)-dec-2-enoyl-[acp] (MNXM1092829; biggM:dec22enacp)
- H2O (WATER; mnx:WATER), H2O, charge 0, SMILES [H]O[H]
- (3R)-3-hydroxydecanoyl-[acp] (MNXM1093086; biggM:h3decacp)

The same reaction in each source database:
- BiGG HD22: H2O H2O + (2E)-dec-2-enoyl-[acp] = (3R)-3-hydroxydecanoyl-[acp]
